Mechanistic synergy between TLS‐inducing factors and immune checkpoint therapy
Role of tertiary lymphoid structures in the tumour microenvironment and immunotherapy response of renal cell carcinoma. Lin Yang, et al. Clin Transl Med. 2025 Oct;15(10). PMC12498089, F4

Mechanistic synergy between TLS‐inducing factors and immune checkpoint therapy. Strategies that promote the formation of HEVs in tumours can drive the development of mTLS, thereby improving immune cell infiltration and antitumour responses. Multiple pathways – including IL‐33–ILC2–LTβR, LIGHT cytokine delivery, STING activation, and antiangiogenic therapy combined with immune checkpoint inhibitors – have been shown to induce HEV formation. These HEVs recruit naïve lymphocytes into the tumour microenvironment and organise local immune structures, facilitating antigen presentation and sustained cytotoxic T cell activity. Therapeutic induction of HEV and mTLS thus reprograms the tumour microenvironment into an immune‐reactive niche, enhancing the efficacy of PD‐1/PD‐L1 blockade and other immunotherapies. HEVs, high endothelial venules; ILC2, group 2 innate lymphoid cells; STING, stimulator of interferon genes

Text mining of the figure suggests these Homo sapiens genes: IL33, LTBR, TNFSF15, CXCL10, CCL19, CCL21, LTA
